Organism: Escherichia coli O8 (strain IAI1)

Sub-pathway: 2-hydroxy-3-oxobutyl phosphate from D-ribulose 5-phosphate
Step 1 of 1: 3,4-dihydroxy-2-butanone 4-phosphate synthase, gene ribB (ECIAI1_3189), UniProt B7LZJ1, EC 4.1.99.12
  D-ribulose 5-phosphate = (2S)-2-hydroxy-3-oxobutyl phosphate + formate + H(+) [RHEA:18457]
  Cofactors: Mg(2+), Mn(2+)
  Evidence for the pathway: by sequence model

Sub-pathway: 5-amino-6-(D-ribitylamino)uracil from GTP
Step 1 of 4: GTP cyclohydrolase-2, gene ribA (ECIAI1_1300), UniProt B7LY36, EC 3.5.4.25
  GTP + 4 H2O = 2,5-diamino-6-hydroxy-4-(5-phosphoribosylamino)-pyrimidine + formate + 2 phosphate + 3 H(+) [RHEA:23704]
  Cofactors: Zn(2+)
  Function: Catalyzes the conversion of GTP to 2,5-diamino-6-ribosylamino-4(3H)-pyrimidinone 5'-phosphate (DARP), formate and pyrophosphate.
  Evidence for the pathway: by sequence model

Sub-pathway: riboflavin from 2-hydroxy-3-oxobutyl phosphate and 5-amino-6-(D-ribitylamino)uracil
Step 1 of 2: 6,7-dimethyl-8-ribityllumazine synthase, gene ribH (ECIAI1_0415), UniProt B7M3Q4, EC 2.5.1.78
  (2S)-2-hydroxy-3-oxobutyl phosphate + 5-amino-6-(D-ribitylamino)uracil = 6,7-dimethyl-8-(1-D-ribityl)lumazine + phosphate + 2 H2O + H(+) [RHEA:26152]
  Evidence for the pathway: by sequence model

Pathway: riboflavin biosynthesis (cofactor biosynthesis) in Escherichia coli O8 (strain IAI1).
